Published model iCR744: Citric Acid Cycle
Organism: an organism that the file does not name
9 reactions and 16 genes.
The model file names no subsystems; reactions are grouped by the subsystem or pathway that their identifiers have in BiGG, VMH, KEGG or MetaCyc, so a group may be only a fragment of its pathway.

- fad + succ ⇌ fadh2 + fum in the cytoplasm. succinate dehydrogenase (EC 1.3.5.1), encoded by Rfer_1799 and Rfer_1801 and Rfer_1798 and Rfer_1800.
- fum + h2o ⇌ mal-L in the cytoplasm. fumarase (EC 4.2.1.2), encoded by Rfer_2583 or Rfer_2365.
- mal-L + nad ⇌ h + nadh + oaa in the cytoplasm. malate dehydrogenase (EC 1.1.1.299, 1.1.1.37), encoded by Rfer_1803.
- accoa + h2o + oaa → cit + coa + h in the cytoplasm. citrate synthase (EC 2.3.3.1, 2.3.3.16, 2.3.3.3), encoded by Rfer_1796.
- cit ⇌ icit in the cytoplasm. aconitase (EC 4.2.1.3), encoded by Rfer_1806 or Rfer_2366.
- icit + nadp ⇌ akg + co2 + nadph in the cytoplasm. isocitrate dehydrogenase (NADP), encoded by Rfer_2761.
- cit → ac + oaa in the cytoplasm. Citrate lyase (EC 4.1.3.6), encoded by Rfer_2408 and Rfer_2407 and Rfer_2409.
- atp + coa + succ ⇌ adp + pi + succoa in the cytoplasm. succinyl-CoA synthetase (ADP-forming) (EC 6.2.1.5), encoded by Rfer_3945 and Rfer_3944.
- fad + succ → fadh2 + fum in the cytoplasm. succinate dehydrogenase, encoded by Rfer_1799 and Rfer_1801 and Rfer_1798 and Rfer_1800.

Genes: Rfer_1799, Rfer_1801, Rfer_1798, Rfer_1800, Rfer_3945, Rfer_3944, Rfer_1806, Rfer_2366, Rfer_2408, Rfer_2407, Rfer_2409, Rfer_1796, Rfer_2583, Rfer_2365, Rfer_2761, Rfer_1803